Pathway figure: Regulatory crosstalk and interference between the xenobiotic and hypoxia sensing pathways at the AhR-ARNT-HIF1A signaling node
Paper: Regulatory crosstalk and interference between the xenobiotic and hypoxia sensing pathways at the AhR-ARNT-HIF1α signaling node. Sabine U. Vorrink, et al. Chem Biol Interact. ;0:82-88. PMC4091760, Figure 3

Caption: Under normal oxygen conditions (21% oxygen), HIF-1α proteins are proline hydroxylated by PHDs, ubiquitinated by VHL proteins and ultimately degraded via the proteaseome. Hypoxic conditions (< 6% oxygen) diminish PHD function and thus lead to HIF-1α stabilization. Non-hydroxylated HIF-1α translocates to the nucleus and dimerizes with ARNT. The HIF-1α:ARNT transcription factor complex binds to HRE sequences in target gene promoters. HRE: hypoxia response element; PHD: prolyl hydroxylase domain-containing enzymes; p300/CBP: histone actelytransferase p300/CREB-binding protein; VHL: von Hippel-Lindau tumor suppressor.
